Caption: Preservation of CSCs in the tumor, depends on the microenvironment of cancer and recently it is defined as a novel pharmaceutical target. Indeed, a suitable niche has been provided by (a) immune cell secretion, conclude in chronic inflammation, (b) perivascular space involved in proliferation and differentiation and, (c) finally routine hypoxia which is known as a critical issue in the growth of CSCs (). The Stat3/ NF-κB signaling pathway is activated by secreted cytokines such as IL-1β, IL-6 and IL-8 and modification in a positive way leads to CSCs stemness preservation, neovascularization and metastasis., Molecular modification of the tumor microenvironment can block the growth of CSCs. Repertaxin as an inhibitor of IL-8 increase chemotherapy efficiency and diminishing tumor size. Here also combinatorial therapy makes the curing process more effective than before multiple biological approaches by using IL-6 and IL-8 inhibitors or HIF pathway blocking. It seems there is more detail information about signaling pathways needed to overcome CSCs microenvironment suitability.
Paper: Recent Advances in Targeting of Breast Cancer Stem Cells Based on Biological Concepts and Drug Delivery System Modification. Zeynab Aaliyari-Serej, et al. Adv Pharm Bull. 2020 Jul;10(3):338-349. PMC7335982, F7
Pathway figure: Preservation of CSCs in the tumor, depends on the microenvironment of cancer and recently it is defined as a novel pharmaceutical target
